Organism: Polaromonas sp. (strain JS666 / ATCC BAA-500)

Sub-pathway: UDP from UMP (UMPK route)
Step 1 of 1: Uridylate kinase, gene pyrH (Bpro_2693), UniProt Q12A33, EC 2.7.4.22
  UMP + ATP = UDP + ADP [RHEA:24400]
  Regulation: Inhibited by UTP.
  Location: Cytoplasm
  Function: Catalyzes the reversible phosphorylation of UMP to UDP.
  Evidence for the pathway: by sequence model

Sub-pathway: CTP from UDP
Step 2 of 2: CTP synthase, gene pyrG (Bpro_3181), UniProt Q128E7, EC 6.3.4.2
  UTP + L-glutamine + ATP + H2O = CTP + L-glutamate + ADP + phosphate + 2 H(+) [RHEA:26426]
  L-glutamine + H2O = L-glutamate + NH4(+) [RHEA:15889]
  UTP + NH4(+) + ATP = CTP + ADP + phosphate + 2 H(+) [RHEA:16597]
  Regulation: Allosterically activated by GTP, when glutamine is the substrate; GTP has no effect on the reaction when ammonia is the substrate. The allosteric effector GTP functions by stabilizing the protein conformation that binds the tetrahedral intermediate(s) formed during glutamine hydrolysis. Inhibited by the product CTP, via allosteric rather than competitive inhibition.
  Evidence for the pathway: by sequence model

Pathway: CTP biosynthesis via de novo pathway (pyrimidine metabolism) in Polaromonas sp. (strain JS666 / ATCC BAA-500).
